XCL2: pathway-derived functional interactions
Reactome functional interaction network. Organism: Homo sapiens.

XCL2 is acted on by [catalysis, shared input] CYSLTR1, CYSLTR2.
XCL2 is functionally linked, without direction, to [same complex, shared input] GNA11, GNA14, GNA15, GNAQ, GNB1, GNG2, XCR1.